Organism: Escherichia coli O8 (strain IAI1)

Sub-pathway: D-glyceraldehyde 3-phosphate and glycerone phosphate from D-glucose
Step 2 of 4: Glucose-6-phosphate isomerase, gene pgi (ECIAI1_4250), UniProt B7M7T4, EC 5.3.1.9
  alpha-D-glucose 6-phosphate = beta-D-fructose 6-phosphate [RHEA:11816]
  Location: Cytoplasm
  Evidence for the pathway: by sequence model
Step 3 of 4: ATP-dependent 6-phosphofructokinase isozyme 1, gene pfkA (ECIAI1_4121), UniProt B7M6W7, EC 2.7.1.11
  beta-D-fructose 6-phosphate + ATP = beta-D-fructose 1,6-bisphosphate + ADP + H(+) [RHEA:16109]
  Cofactors: Mg(2+)
  Regulation: Allosterically activated by ADP and other diphosphonucleosides, and allosterically inhibited by phosphoenolpyruvate.
  Location: Cytoplasm
  Evidence for the pathway: by sequence model

Sub-pathway: D-glyceraldehyde 3-phosphate from glycerone phosphate
Step 1 of 1: Triosephosphate isomerase, gene tpiA (ECIAI1_4124), UniProt B7M6X0, EC 5.3.1.1
  D-glyceraldehyde 3-phosphate = dihydroxyacetone phosphate [RHEA:18585]
  Location: Cytoplasm
  Function: Involved in the gluconeogenesis. Catalyzes stereospecifically the conversion of dihydroxyacetone phosphate (DHAP) to D-glyceraldehyde-3-phosphate (G3P).
  Evidence for the pathway: by sequence model

Sub-pathway: pyruvate from D-glyceraldehyde 3-phosphate
Step 3 of 5: 2,3-bisphosphoglycerate-dependent phosphoglycerate mutase, gene gpmA (ECIAI1_0723), UniProt B7M6B8, EC 5.4.2.11
  (2R)-2-phosphoglycerate = (2R)-3-phosphoglycerate [RHEA:15901]
  Evidence for the pathway: by sequence model
Step 3 of 5: Probable phosphoglycerate mutase GpmB, gene gpmB (ECIAI1_4620), UniProt B7LXV9, EC 5.4.2.-
  (2R)-2-phosphoglycerate = (2R)-3-phosphoglycerate [RHEA:15901]
  Evidence for the pathway: by sequence model
Step 4 of 5: Enolase, gene eno (ECIAI1_2887), UniProt B7LXJ5, EC 4.2.1.11
  (2R)-2-phosphoglycerate = phosphoenolpyruvate + H2O [RHEA:10164]
  Cofactors: Mg(2+)
  Location: Cytoplasm. Secreted. Cell surface
  Evidence for the pathway: by sequence model

Pathway: glycolysis (carbohydrate degradation) in Escherichia coli O8 (strain IAI1).
